MDH1 (SGD:S000001568)
Organism: Saccharomyces cerevisiae S288C
Type: Gene Ontology causal activity model

Annotated activities:
- MDH1 has L-malate dehydrogenase (NAD+) activity [PMID 1898005]
- MDH1 has mRNA binding [PMID 21124907]
- MDH1 acts in tricarboxylic acid cycle [PMID 3312168]
- MDH1 acts in aerobic respiration [PMID 3312168]
Other statements:
- L-malate dehydrogenase (NAD+) activity
- MDH1 (located in mitochondrial matrix) [PMID 9774331]
- MDH1 (located in mitochondrion) [PMID 10777592]